EC 3.2.1.91: cellulose 1,4-beta-cellobiosidase (non-reducing end) (BRENDA) (part 7 of 9)
Reaction: Hydrolysis of (1->4)-beta-D-glucosidic linkages in cellulose and cellotetraose, releasing cellobiose from the non-reducing ends of the chains

Temperature range:
- thermodynamics and kinetics of the immunoglobulin-like module/catalytic module pair, wild-type and mutant enzymes, overview; Acetivibrio thermocellus [Kataeva 2004]
- 23-60 °C (10% of maximal activity); Fibrobacter succinogenes [Huang 1987]
- 30-50 °C (more than 70% of maximum activity, 17-residue N-terminal truncation mutant); Orpinomyces sp. [Chen 2014]
- 30-55 °C (about 60% activity at 30°C, about 55% activity at 35°C, about 80% activity at 40°C, about 75% activity at 45°C, 100% activity at 50°C, about 40% activity at 55°C, and almost no activity at 60°C); Neocallimastix patriciarum [Wang 2013]
- 30-60 °C (the enzyme retains more than 55% of its maximum activity at 30-60°C); Streptomyces coelicolor [Lee 2018]
- 30-60 °C (the enzyme shows more than 55% of its maximum activity at 30-60 °C); Streptomyces coelicolor [Lee 2018]
- 40-90 °C (more than 50% activity between 40 and 90°C); Thermochaetoides thermophila [Han 2018b]
- 45-55 °C (80% and 95% of the maximum activity appearing at 45°C and 55°C); Fomitopsis pinicola [Shin 2010]
- 60-70 °C (60°C: optimum, 70°C: appreciable amount of activity); Talaromyces funiculosus [Wood 1980]
- 70 °C (presence of 3 M NaCl, 225% of the activity with 2 M NaCl at 37°C); Halorhabdus utahensis [Zhang 2011]
- 80 °C (presence of 5 M NaCl, 210% of the activity with 2 M NaCl at 37°C); Halorhabdus utahensis [Zhang 2011]
- 90 °C (presence of 5 M NaCl, about 30% of the activity with 2 M NaCl at 37°C); Halorhabdus utahensis [Zhang 2011]
- 90 °C (the enzyme shows 50% residual activity at 90°C); Thermotoga petrophila [Haq 2018]

pI:
- 3.8 (isoelectric focusing, Cel7A); Chrysosporium lucknowense [Gusakov 2007]
- 4.52 (isoelectric focusing); Thermothelomyces thermophilus [Fracheboud 1989]
- 4.7 (calculated from amino acid sequence); Neocallimastix patriciarum [Wang 2013]
- 4.8 (isoelectric focusing); Talaromyces purpureogenus [Lee 2011]
- 5.09 (sequence calculation); Thermothielavioides terrestris [Woon 2016b]
- 5.1 (calculated); Thermothielavioides terrestris [Woon 2016a]
- 5.1 (isoelectric focusing); Fomitopsis pinicola [Shin 2010]
- 5.6 (isoelectric focusing, Cel6A); Chrysosporium lucknowense [Gusakov 2007]
- 6; Rasamsonia emersonii [Tuohy 2002]

pH stability:
- 3-10 (6°C, 48 h); Penicillium sp. [Funaguma 1986]
- 3-5 (native Ex-1); Irpex lacteus [Toda 2005]
- 3-6 (the enzyme is stable for 1 h at pH 3.0 to 6.0 in acetate buffer); Trichoderma virens [Wahab 2019]
- 3-8 (recombinant Ex-1); Irpex lacteus [Toda 2005]
- 3-8 (retains 80% activity when incubated for 60 min at 60°C); Irpex lacteus [Toda 2008]
- 3.5-7; Thermothelomyces thermophilus [de Cassia Pereira 2015]
- 4-9 (the enzyme is stable over a wide pH range from 5.0-7.0, however, more than 75% of the cellulase activity is lost at pH 4.0 and 9.0 after 1 h); Streptomyces coelicolor [Lee 2018]
- 4.5-5 (highest stability); Athelia rolfsii [Sadana 1988]
- 4.5-7; Niallia circulans [Kim 1995]
- 5-11; Orpinomyces sp. [Chen 2014]
- 5.2-11.3 (the enzyme is stable over a wide range of pH 5.2-11.3 after 1 h incubation (more than 70% activity remaining)); Neocallimastix patriciarum [Wang 2013]
- 5.5-6 (purified recombinant enzymes, 100% stable in the range pH 5-6, undergoing rapid inactivation at alkaline pH and showing some instability below pH 5); Trichoderma reesei [Boonvitthya 2013]
- 5.5-8 (25°C, 24 h); Cellulomonas uda [Nakamura 1988]
- 5.5-8 (highest stability); Ruminococcus albus [Ohmiya 1982]
- 5.5-8.4 (stable at 4°C for 48 h); Acetivibrio thermocellus [Bhat 2001]
- 6 (complete loss of activity below pH 6 at 60°C for 48 h); Acetivibrio thermocellus [Bhat 2001]
- 6 (wild-type enzyme is more stable than E107Q and E107Q/D170N/D366N mutants); Trichoderma reesei [Wohlfahrt 2003]
- 6-8.4 (stable at 60°C for 5 h, stability decreases with incubation time above 5 h); Acetivibrio thermocellus [Bhat 2001]
- 8 (wild-type enzyme is less stable than E107Q and E107Q/D170N/D366N mutants); Trichoderma reesei [Wohlfahrt 2003]

Thermal stability:
- irreversible thermal unfolding kinetics of recombinant enzyme domains, overview; Acetivibrio thermocellus [Kataeva 2005]
- the cellulose-binding domain of Cel7A is shown to be thermostabilizing the whole protein by dynamic light scattering. Alone, it displays a melting point 14-15°C higher than that of the catalytic domain and 6-7°C higher than that of the whole protein; Trichoderma reesei [Hall 2011]
- thermal unfolding kinetics of wild-type and mutant enzymes, overview; Acetivibrio thermocellus [Kataeva 2004]
- 100 °C (5 min, loss of 50% of activity of the purified recombinant enzyme); Phanerodontia chrysosporium [Howard 2005b]
- 100 °C (95% loss of activity after 10 min); Irpex lacteus [Kanda 1988]
- 30-60 °C (the enzyme is stable for 1 h up to 60°C); Trichoderma virens [Wahab 2019]
- 30-60 °C (the enzyme is stable up to 50°C, but is dramatically inactivated at 60°C (8% activity remaining after 1 h)); Streptomyces coelicolor [Lee 2018]
- 35-55 °C; Thermothelomyces thermophilus [de Cassia Pereira 2015]
- 40 °C (3 hours); Thermothelomyces heterothallicus [Fracheboud 1989]
- 40 °C (purified recombinant enzymes, 30 min, good stability up to 40°C); Trichoderma reesei [Boonvitthya 2013]
- 40-70 °C (the enzyme maintains about 90% activity when incubated at 60°C for 24 h. About 90% activity is maintained after 8 h of incubation at 70°C. At temperatures over 80°C, the enzyme activity sharply decreases depending on the incubation time. The enzyme shows half-life values of 552 h, 144 h, 96 h, and 42 h at 40°C, 50°C, 60°C, and 70°C, respectively); Fomitopsis pinicola [Shin 2010]
- 40-90 °C (after 1 h at 40, 50, 60, 70, 80, and 90°C, the wild type enzyme retains about 100%, 99%, 93%, 70%, 47%, and 21% activity, respectively. The half-life at 90°C is 25 min); Thermochaetoides thermophila [Han 2018b]
- 50 °C; Niallia circulans [Kim 1995]
- 50-60 °C (the enzyme is stable up to 50°C, but is dramatically inactivated at 60°C (8% activity remaining after 1 h)); Streptomyces coelicolor [Lee 2018]
- 51 °C (the catalytic domain obtained via papain-catalyzed proteolysis denatures at 51°C); Trichoderma reesei [Hall 2011]
- 59 °C (melting point of the whole enzyme); Trichoderma reesei [Hall 2011]
- 60 °C (half-life of Gh9: 116 h, half-life of Gh9-Fn31,2: 97 h, half-life of Gh9-Fn31,2-CBDIII: 88.5 h); Acetivibrio thermocellus [Kataeva 2002]
- 60 °C (pH 5.5, 10 min, complete loss of activity); Irpex lacteus [Kanda 1988]
- 60 °C (purified recombinant enzymes, loss of 50% of the initial activity after 30 min); Trichoderma reesei [Boonvitthya 2013]
- 60 °C (retains 80% activity when incubated for 60 min in buffers at pH 3-8); Irpex lacteus [Toda 2008]
- 60 °C (stable for 10 min); Penicillium sp. [Funaguma 1986]
- 60 °C (the enzyme shows a half-life of 72 h, 46 h, 22 h, 4 h, and 0.5 h at 30°C, 40°C, 50°C, 60°C, and 70 °C, respectively); Talaromyces purpureogenus [Lee 2011]
- 60-70 °C (the enzyme maintains approximately 50% of the maximum activity in response to the treatment at 60-70°C for 1 h); Neocallimastix patriciarum [Wang 2013]
- 63 °C (the melting temperature is 63°C. The wild type enzyme is inactive after 30 min at 65°C); Talaromyces pinophilus [Nakabayashi 2019]
- 65-66 °C (the cellulose-binding domain (with linker attached) melts at 65-66°C); Trichoderma reesei [Hall 2011]
- 70 °C (1 h, 10% loss of activity); Thermochaetoides thermophila [Ganju 1989]
- 70 °C (10 min, 60% residual activity); Aspergillus ficuum [Hayashida 1988]
- 70 °C (half-life 29 h); Caldicellulosiruptor saccharolyticus [Saul 1990]
- 70-80 °C (the recombinant GH5 and CBM3-GH5 constructs are both stable at 80°C with half-lives of 23 h and 39 h, respectively, and retain more than 94% activity after 48 h at 70°C. The melting temperature of domain GH5 is at 89°C, while the melting temperature of the domain construct CBM3-GH5 is at 80°C); Caldicellulosiruptor saccharolyticus [Park 2011]
- 75 °C (the wild type enzyme is inactive at 75°C); Thermochaetoides thermophila [Wu 2013b]
- 75 °C (the wild type enzyme shows a half-life of more than 2.5 min at 75°C and T50 of 60.2°C); Trichoderma reesei [Wu 2013b]
- 75 °C (the wild type enzyme shows a half-life of more than 2.5 min at 75°C and T50 of 65.2°C); Humicola insolens [Wu 2013b]
- 78 °C (complete denaturation after 3 min); Trichoderma viride [Berghem 1975]
- 80 °C (1 h, 40% loss of activity); Thermochaetoides thermophila [Ganju 1989]
- 80 °C (50% loss of activity after 3 hours); Thermothelomyces heterothallicus [Fracheboud 1989]
- 80 °C (half-life 38 min); Rasamsonia emersonii [Tuohy 2002]
- 90 °C (the enzyme is inactivated after 15-minute incubation at 90°C and pH 7.0); Humicola insolens, Trichoderma reesei [Wu 2013a]

Stability:
- bovine serum albumin stabilizes; Fibrobacter succinogenes [Huang 1988a, Huang 1988b]
- dilute solutions, unstable; Fusarium oxysporum [Mishra 1983]
- freezing and thawing, stable; Athelia rolfsii, Talaromyces funiculosus [Sadana 1988, Wood 1980]
- glycerol stabilizes; Aspergillus niger [Singh 1990]
- ribonuclease stabilizes; Fibrobacter succinogenes [Huang 1988b]

Storage:
- -15°C, pH 4.5, 50 mM citrate buffer; Athelia rolfsii [Sadana 1988]
- -20°C, concentrated solutions, several months; Fusarium oxysporum [Mishra 1983]

Organic solvents:
- enzyme is tolerant to high levels (20% w/w) of ionic liquids, including 1-allyl-3-methylimidazolium chloride; Halorhabdus utahensis [Zhang 2011]

Crystal structure:
- by the hanging-drop vapour-diffusion method, to 1.6 A resolution. Square prismatic crystal belongs to the triclinic space group P1, with unit-cell parameters a=44.04, b=45.11, c=48.90 A, alpha=77.81, beta=87.34, gamma=68.79; Coprinopsis cinerea [Kurakata 2009]
- D416A mutant, hanging drop vapor diffusion method, complexed with methyl cellobiosyl-4-thio-beta-cellobioside; Humicola insolens [Varrot 2002]
- engineered enzymes; Trichoderma reesei [Mattinen 1997, Zou 1999]
- hanging drop vapor diffusion method; Trichoderma reesei [von Ossowski 2003]
- hanging drop vapor diffusion method, using 20% (w/v) polyethylene glycol 6000, 0.1 M HEPES pH 7.0, 0.14 M lithium chloride; Thermochaetoides thermophila [Thompson 2012]
- hanging drop vapor diffusion method, using 20% (w/v) polyethylene glycol 6000, 0.1 M sodium citrate (pH 4.0) and 1 M lithium chloride; Thermobifida fusca [Sandgren 2013]
- microbatch and hanging drop vapour diffusion methods with 16.25% PEG 8000, 0.05 M sodium acetate pH 4.5, 0.12 M Li2SO4; Acetivibrio thermocellus [Jindou 2007]
- molecular docking of different ligands from D-glucose and beta-cellobiose through beta-cellohexaose in various combinations of subsites -4 through +4. Subsite -2 binds glucose more strongly than do subsites-1 and +1. Ligands with their nonreducing-end glucosyl residues located in subsite -2 have more negative intermolecular energy values than corresponding ligands docked elsewhere. Subsites -4, -3, +3, and +4 are less important; Trichoderma reesei [Mertz 2007]
- purified catalytic modules of wild-type enzyme Cel7A and mutants E212Q and E217Q in complex with xylooligosaccharides, hanging drop vapor diffusion method, mixing of equal volumes of 6 mg/ml protein in 10 mM sodium acetate, pH 5.0, with reservoir solution containing 20% PEG 5000 monomethyl ether, 0.1 M MES, pH 6.0, 10 mM CoCl2, and 12.5% glycerol, microseeding, 1-2 days, X-ray diffraction structure determination and analysis at 1.42-1.89 A resolution, structure modelling. Each structure model contains all 434 amino acid residues of the HjeCel7A catalytic module, with an N-terminal pyroglutamate residue and an N-acetyl glucosamine residue bound to Asn270; Trichoderma reesei [Momeni 2015]
- sitting drop vapor diffusion method, using in 0.2 M ammonium iodide, 20% (w/v) polyethylene glycol 3350 pH 6.2 or 0.2 M CaCl2, 20% (w/v) polyethylene glycol 3350 pH 5.1; Acetivibrio thermocellus [Brunecky 2012]
- wild-type and mutant forms in complex with nonhydrolyzable thio-oligosaccharides, hanging drop vapor diffusion method; Humicola insolens [Varrot 2003]

Cloning:
- 3 truncated forms: Gh9, Gh9-Fn31,2, Gh9-Fn31,2-CBDIII; Acetivibrio thermocellus [Kataeva 2002]
- cloned in Escherichia coli; Trichoderma reesei, Acetivibrio thermocellus [Shoemaker 1983, Linder 1996, Singh 1993]
- cloned in Saccharomyces cerevisiae, cloned in Escherichia coli; Cellulomonas fimi [Gilkes 1984, Wong 1988]
- cloning in Escherichia coli strain DH5alpha, expression of wild-type and mutant enzymes in Escherichia coli strain BL21 RPIL DE3; Thermobifida fusca [Vuong 2009a]
- expressed as a C-terminal His6-tag in Escherichia coli; Coprinopsis cinerea [Kurakata 2009]
- expressed in Aspergillus niger strain PY11; Trichoderma virens [Wahab 2019]
- expressed in Aspergillus oryzae; Humicola insolens, Trichoderma reesei [Boisset 2000, Christensen 2018]
- expressed in Aspergillus oryzae JaL250 cells; Thermochaetoides thermophila [Thompson 2012]
- expressed in Escherichia coli; Trichoderma reesei, Saccharophagus degradans, Caldicellulosiruptor saccharolyticus [von Ossowski 2003, Taylor 2006, Park 2011]
- expressed in Escherichia coli BL21 cells; Acetivibrio thermocellus [Brunecky 2012]
- expressed in Escherichia coli Rosetta-gami B (DE3) cells; Neocallimastix patriciarum [Wang 2013]
- expressed in Escherichia coli strain BL21(DE3); Acetivibrio thermocellus [Jindou 2007]
- expressed in Fusarium venenatum; Trichoderma reesei [Rosgaard 2007]
- expressed in Kluyveromyces lactis strain DELTActs1; Teredinibacter turnerae [Ekborg 2007]
- expressed in Nicotiana tabacum chloroplasts; Thermobifida fusca [Yu 2007]
- expressed in Pichia pastoris GS115 cells; Thermochaetoides thermophila [Han 2018b]
- expressed in Saccharomyces cerevisiae strain H158; Penicillium chrysogenum [Hou 2007]
- expressed in Saccharomyces cerevisiae strain YDR483W BY4742; Humicola insolens, Trichoderma reesei, Thermochaetoides thermophila [Wu 2013a, Wu 2013b]
- expressed in Streptomyces lividans; Thermobifida fusca [Sandgren 2013]
- expressed in Streptomyces lividans strain TK24; Streptomyces coelicolor [Lee 2018]
- expressed in Streptomyces lividans TK24 cells; Streptomyces coelicolor [Lee 2018]
- expression in Escherichia coli; Caldicellulosiruptor saccharolyticus, Trichoderma reesei [Saul 1990, Guo 2013]
- expression in Escherichia coli strain BL21(DE3) of the enzyme domain constructs: X1 2, X1 1/X1 2, CBD3, X1 1/X1 2-CBD3, Ig, GH9, Ig-GH9, Ig-GH9-X1 1/X1 2, and Ig-GH9-X1 1/X1 2-CBD3, overview; Acetivibrio thermocellus [Kataeva 2005]
- expression in Pichia pastoris; Trichoderma reesei, Aspergillus nidulans [Fang 2015, Gavlighi 2013]
- expression in Saccharomyces cerevisiae; Trichoderma reesei, Humicola insolens, Thermochaetoides thermophila [Heinzelman 2009b]
- expression in Thermotoga sp. strain RQ2 and Escherichia coli; Caldicellulosiruptor saccharolyticus [Xu 2015]
- expression of wild-type Cel6B and mutant enzymes in Escherichia coli strain BL21(DE3); Thermobifida fusca [Vuong 2009b]
- full-length cel4 cDNA expressed in Pichia pastoris strain X-33 using vector pPICZalphaA; Irpex lacteus [Toda 2008]
- gene cbh2, expression under control of the cbh1 strong promoter in Trichoderma reesei via optimized Agrobacterium tumefaciens AGL-1-mediated transformation, 324 transformants are screened, C10 has the highest activity; Trichoderma reesei [Fang 2013]
- gene cbh2, recombinant expression of His-tagged enzyme in Pichia pastoris strain X-33 under the control of the AOX1 promoter, cloning and recombinant expression in Yarrowia lipolytica strain Po1d under the control of the POX2 or TEF promoters, and using either the native or preproLip2 secretion signals. The expression level of cellobiohydrolase from the TEF-preproLip2-cbhII cassette is higher in Yarrowia lipolytica than in Pichia pastoris; Trichoderma reesei [Boonvitthya 2013]
- gene cbhA, expression of His-tagged wild-type and mutant enzymes in Escherichia coli strain BL21(DE3); Acetivibrio thermocellus [Kataeva 2004]
- gene cbhl.2, expression in Escherichia coli strain XL 1-Blue in membranes and inclusion bodies; Phanerodontia chrysosporium [Howard 2005b]
- gene cbhl.2, genomic library construction, DNA and amino acid sequence determination and analysis, expression of inactive enzyme in Escherichia coli strain XL 1-Blue in membranes and inclusion bodies; Phanerodontia chrysosporium [Howard 2005a]
- gene cel2, expression of Ex-1 in Aspergillus oryzae, secretion of the recombinant enzyme to the culture fluid; Irpex lacteus [Toda 2005]
- gene ttcbh6b, DNA and amino acid sequence determination and analysis, recombinant overexpression of His6-tagged enzyme in Pichia pastoris strain X-33 under control of the AOX1 promoter, the enzyme is secreted; Thermothielavioides terrestris [Woon 2016b]
- the cellulose-binding domain 2 of CBHII is fused to the beta-glucosidase enzyme from Saccharomycopsis fibuligera and expressed in Saccharomyces cerevisiae strain CENPK42; Trichoderma reesei [Gundllapalli 2007]

References:
[Fracheboud 1989] Fracheboud, D.; Canevascini, G. Isolation, purification, and properties of the exocellulase from Sporotrichum (Chrysosporium) thermophile (1989), Enzyme Microb. Technol., 11, 220-229.
[Nakamura 1988] Nakamura, K.; Kitamura, K. Cellulases of Cellulomonas uda (1988), Methods Enzymol., 160, 211-216.
[Kanda 1988] Kanda, T.; Nisizawa, K. Exocellulase of Irpex lacteus (Polyporus tulipiferae) (1988), Methods Enzymol., 160, 403-408.
[Sadana 1988] Sadana, J.C.; Patil, R.V. 1,4-beta-D-Glucan cellobiohydrolase from Sclerotium rolfsii (1988), Methods Enzymol., 160, 307-314.
[Huang 1988a] Huang, L.; Forsberg, C.W.; Thomas, D.Y. Purification and characterization of a chloride-stimulated cellobiosidase from Bacteroides succinogenes S85 (1988), J. Bacteriol., 170, 2923-2932.
[Shoemaker 1983] Shoemaker, S.; Schweickart, V.; Ladner, M.; Gelfand, M.; Kwok, S.; Myambo, K.; Innis, M. Molecular cloning of exo-cellobiohydrolase I derived from Trichoderma resei strain L27 (1983), Bio/Technology, 1, 691-696.
[Funaguma 1986] Funaguma, T.; Tsuji, H.; Hara, A. Purification and some properties of cellulose 1,4-beta-cellobiosidase from a strain of Penicillium sp. (1986), J. Ferment. Technol., 64, 77-80.
[Gilkes 1984] Gilkes, N.R.; Langsford, M.L.; Kilburn, D.G.; Miller, R.C.; Warren, R.A.J. Mode of action and substrate specificities of cellulases from cloned bacterial genes (1984), J. Biol. Chem., 259, 10455-10459.
[Mishra 1983] Mishra, C.; Vaidya, M.; Rao, M.; Deshpande, V. Purification and properties of two exocellobiohydrolases from a cellulolytic culture of Fusarium lini (1983), Enzyme Microb. Technol., 5, 430-434.
[Ohmiya 1982] Ohmiya, K.; Shimizu, M.; Taya, M.; Shimizu, S. Purification and properties of cellobiosidase from Ruminococcus albus (1982), J. Bacteriol., 150, 407-409.
[Wood 1980] Wood, T.M.; McCrae, S.I.; MacFarlane, C.C. The isolation, purification and properties of the cellobiohydrolase component of Penicillium funiculosum cellulase (1980), Biochem. J., 189, 51-56.
[Berghem 1975] Berghem, L.E.R.; Pettersson, L.G.; Axioe-Fredriksson, U.B. The mechanism of enzymatic cellulose degradation (1975), Eur. J. Biochem., 53, 55-62.
[Wong 1988] Wong, W.K.R.; Curry, C.; Parekh, R.S.; Parekh, S.R.; Wayman, M.; Davies, R.W.; Kilburn, D.G.; Skipper, N. Wood hydrolysis by Cellulomonas fimi endoglucanase and exoglucanase coexpressed as secreted enzymes in Saccharomyces cerevisiae (1988), Bio/Technology, 6, 713-719.
[Huang 1987] Huang, L.; Forsberg, C.W. Isolation of cellodextrinase from Bacteroides succinogenes (1987), Appl. Environ. Microbiol., 53, 1034-1041.
[Huang 1988b] Huang, L.; Forsberg, C.W. Purification and comparison of the periplasmic and extracellular forms of the cellodextrinase from Bacteroides succinogenes (1988), Appl. Environ. Microbiol., 54, 1488-1493.
[Mattinen 1997] Mattinen, M.L.; Kontteli, M.; Kerovuo, J.; Linder, M.; Annila, A.; Lindeberg, G.; Reinikainen, T.; Drakenberg, T. Three-dimensional structures of three engineered cellulose-binding domains of cellobiohydrolase I from Trichderma reesei (1997), Protein Sci., 6, 294-303.
[Linder 1996] Linder, M.; Teeri, T.T. The cellulose-binding domain of the major cellobiohydrolase of Trichoderma reesei exhibits true reversibility and a high exchange rate on crystalline cellulose (1996), Proc. Natl. Acad. Sci. USA, 93, 12251-12255.
[Singh 1993] Singh, R.N.; Akimenko, V.K. Isolation of a cellobiohydrolase of Clostridium thermocellum capable of degrading natural crystalline substrates (1993), Biochem. Biophys. Res. Commun., 192, 1123-1130.
[Zou 1999] Zou, J.Y.; Kleywegt, G.J.; Stahlberg, J.; Driguez, H.; Nerinckx, W.; Claeyssens, M.; Koivula, A.; Teeri, T.T.; Jones, T.A. Crystallographic evidence for substrate ring distortion and protein conformational changes during catalysis in cellobiohydrolase Cel6A from Trichoderma reesei (1999), Structure, 7, 1035-1045.
[Kim 1995] Kim, C.H.; Kim, D.S. Purification and specificity of a specific endo-beta-1,4-D-glucanase (avicelase II) resemling exo-cellobiohydrolase from Bacillus circulans (1995), Enzyme Microb. Technol., 17, 248-254.
[Singh 1990] Singh, A.; Agrawal, A.K.; Abidi, A.B.; Darmwal, N.S. Properties of exoglucanase from Aspergillus niger (1990), J. Gen. Appl. Microbiol., 36, 245-253.
[Varrot 2002] Varrot, A.; Frandsen, T.P.; Driguez, H.; Davies, G.J. Structure of the Humicola insolens cellobiohydrolase Cel6A D416A mutant in complex with a non-hydrolysable substrate analogue, methyl cellobiosyl-4-thio-beta-cellobioside, at 1.9.ANG (2002), Acta Crystallogr. Sect. D, D58, 2201-2204.
[Bhat 2001] Bhat, S.; Owen, E.; Bhat, M.K. Isolation and characterisation of a major cellobiohydrolase (S8) and a major endoglucanase (S11) subunit from the cellulosome of Clostridium thermocellum (2001), Anaerobe, 7, 171-179.
[Boisset 2000] Boisset, C.; Fraschini, C.; Schulein, M.; Henrissat, B.; Chanzy, H. Imaging the enzymatic digestion of bacterial cellulose ribbons reveals the endo character of the cellobiohydrolase Cel6A from Humicola insolens and its mode of synergy with cellobiohydrolase Cel7A (2000), Appl. Environ. Microbiol., 66, 1444-1452.
[Kataeva 2002] Kataeva, I.A.; Seidel, R.D., 3rd; Shah, A.; West, L.T.; Li, X.L.; Ljungdahl, L.G. The fibronectin type 3-like repeat from the Clostridium thermocellum cellobiohydrolase CbhA promotes hydrolysis of cellulose by modifying its surface (2002), Appl. Environ. Microbiol., 68, 4292-4300.
[Wohlfahrt 2003] Wohlfahrt, G.; Pellikka, T.; Boer, H.; Teeri, T.T.; Koivula, A. Probing pH-dependent functional elements in proteins: modification of carboxylic acid pairs in Trichoderma reesei cellobiohydrolase Cel6A (2003), Biochemistry, 42, 10095-10103.
[von Ossowski 2003] von Ossowski, I.; Stahlberg, J.; Koivula, A.; Piens, K.; Becker, D.; Boer, H.; Harle, R.; Harris, M.; Divne, C.; Mahdi, S.; Zhao, Y.; Driguez, H.; Claeyssens, M.; Sinnott, M.L.; Teeri, T.T. Engineering the exo-loop of Trichoderma reesei cellobiohydrolase, Cel7A. A comparison with Phanerochaete chrysosporium Cel7D (2003), J. Mol. Biol., 333, 817-829.
[Varrot 2003] Varrot, A.; Frandsen, T.P.; von Ossowski, I.; Boyer, V.; Cottaz, S.; Driguez, H.; Schulein, M.; Davies, G.J. Structural basis for ligand binding and processivity in cellobiohydrolase Cel6A from Humicola insolens (2003), Structure, 11, 855-864.
[Howard 2005a] Howard, R.L. Cloning and expression of Phanerochaete chrysosporium cellobiohydrolase (cbhl.2) (2005), Afr. J. Biotechnol., 4, 1180-1184.
[Howard 2005b] Howard, R.L. Refolding and characterization of a heterologous expressed Phanerochaete chrysosporium cellobiohydrolase (CBHl.2) (2005), Afr. J. Biotechnol., 4, 1185-1188.
[Kataeva 2005] Kataeva, I.A.; Brewer, J.M.; Uversky, V.N.; Ljungdahl, L.G. Domain coupling in a multimodular cellobiohydrolase CbhA from Clostridium thermocellum (2005), FEBS Lett., 579, 4367-4373.
[Toda 2005] Toda, H.; Takada, S.; Amano, Y.; Kanda, T.; Okazaki, M.; Shimosaka, M. Expression of a cellobiohydrolase cDNA from the white rot fungus Irpex lacteus in Aspergillus oryzae (2005), J. Appl. Glycosci., 52, 23-26.
[Kataeva 2004] Kataeva, I.A.; Uversky, V.N.; Brewer, J.M.; Schubot, F.; Rose, J.P.; Wang, B.C.; Ljungdahl, L.G. Interactions between immunoglobulin-like and catalytic modules in Clostridium thermocellum cellulosomal cellobiohydrolase CbhA (2004), Protein Eng. Des. Sel., 17, 759-769.
[Taylor 2006] Taylor, L.E.; Henrissat, B.; Coutinho, P.M.; Ekborg, N.A.; Hutcheson, S.W.; Weiner, R.M. Complete cellulase system in the marine bacterium Saccharophagus degradans strain 2-40T (2006), J. Bacteriol., 188, 3849-3861.
[Hou 2007] Hou, Y.; Wang, T.; Long, H.; Zhu, H. Cloning, sequencing and expression analysis of the first cellulase gene encoding cellobiohydrolase 1 from a cold-adaptive Penicillium chrysogenum FS010 (2007), Acta Biochim. Biophys. Sin., 39, 101-107.
[Jindou 2007] Jindou, S.; Petkun, S.; Shimon, L.; Bayer, E.A.; Lamed, R.; Frolow, F. Crystallization and preliminary diffraction studies of CBM3b of cellobiohydrolase 9A from Clostridium thermocellum (2007), Acta Crystallogr. Sect. F, F63, 1044-1047.
[Ekborg 2007] Ekborg, N.A.; Morrill, W.; Burgoyne, A.M.; Li, L.; Distel, D.L. CelAB, a multifunctional cellulase encoded by Teredinibacter turnerae T7902T, a culturable symbiont isolated from the wood-boring marine bivalve Lyrodus pedicellatus (2007), Appl. Environ. Microbiol., 73, 7785-7788.
[Gusakov 2007] Gusakov, A.V.; Salanovich, T.N.; Antonov, A.I.; Ustinov, B.B.; Okunev, O.N.; Burlingame, R.; Emalfarb, M.; Baez, M.; Sinitsyn, A.P. Design of highly efficient cellulase mixtures for enzymatic hydrolysis of cellulose (2007), Biotechnol. Bioeng., 97, 1028-1038.
[Rosgaard 2007] Rosgaard, L.; Pedersen, S.; Langston, J.; Akerhielm, D.; Cherry, J.R.; Meyer, A.S. Evaluation of minimal Trichoderma reesei cellulase mixtures on differently pretreated Barley straw substrates (2007), Biotechnol. Prog., 23, 1270-1276.
[Yu 2007] Yu, L.; Gray, B.N.; Rutzke, C.J.; Walker, L.P.; Wilson, D.B.; Hanson, M.R. Expression of thermostable microbial cellulases in the chloroplasts of nicotine-free tobacco (2007), J. Biotechnol., 131, 362-369.
[Gundllapalli 2007] Gundllapalli, S.B.; Pretorius, I.S.; Cordero Otero, R.R. Effect of the cellulose-binding domain on the catalytic activity of a beta-glucosidase from Saccharomycopsis fibuligera (2007), J. Ind. Microbiol. Biotechnol., 34, 413-421.
[Kurakata 2009] Kurakata, Y.; Tonozuka, T.; Liu, Y.; Kaneko, S.; Nishikawa, A.; Fukuda, K.; Yoshida, M. Heterologous expression, crystallization and preliminary X-ray characterization of CcCel6C, a glycoside hydrolase family 6 enzyme from the basidiomycete Coprinopsis cinerea (2009), Acta Crystallogr. Sect. F, 65, 140-143.
[Toda 2008] Toda, H.; Nagahata, N.; Amano, Y.; Nozaki, K.; Kanda, T.; Okazaki, M.; Shimosaka, M. Gene cloning of cellobiohydrolase II from the white rot fungus Irpex lacteus MC-2 and its expression in Pichia pastoris (2008), Biosci. Biotechnol. Biochem., 72, 3142-3147.
[Vuong 2009a] Vuong, T.V.; Wilson, D.B. Processivity, synergism, and substrate specificity of Thermobifida fusca Cel6B (2009), Appl. Environ. Microbiol., 75, 6655-6661.
[Vuong 2009b] Vuong, T.V.; Wilson, D.B. The absence of an identifiable single catalytic base residue in Thermobifida fusca exocellulase Cel6B (2009), FEBS J., 276, 3837-3845.
[Lee 2011] Lee, K.M.; Joo, A.R.; Jeya, M.; Lee, K.M.; Moon, H.J.; Lee, J.K. Production and characterization of cellobiohydrolase from a novel strain of Penicillium purpurogenum KJS506 (2011), Appl. Biochem. Biotechnol., 163, 25-39.
[Park 2011] Park, J.I.; Kent, M.S.; Datta, S.; Holmes, B.M.; Huang, Z.; Simmons, B.A.; Sale, K.L.; Sapra, R. Enzymatic hydrolysis of cellulose by the cellobiohydrolase domain of CelB from the hyperthermophilic bacterium Caldicellulosiruptor saccharolyticus (2011), Biores. Technol., 102, 5988-5994.
[Shin 2010] Shin, K.; Kim, Y.H.; Jeya, M.; Lee, J.K.; Kim, Y.S. Purification and characterization of a thermostable cellobiohydrolase from Fomitopsis pinicola (2010), J. Microbiol. Biotechnol., 20, 1681-1688.
[Brunecky 2012] Brunecky, R.; Alahuhta, M.; Bomble, Y.J.; Xu, Q.; Baker, J.O.; Ding, S.Y.; Himmel, M.E.; Lunin, V.V. Structure and function of the Clostridium thermocellum cellobiohydrolase A X1-module repeat: enhancement through stabilization of the CbhA complex (2012), Acta Crystallogr. Sect. D, 68, 292-299.
[Thompson 2012] Thompson, A.J.; Heu, T.; Shaghasi, T.; Benyamino, R.; Jones, A.; Friis, E.P.; Wilson, K.S.; Davies, G.J. Structure of the catalytic core module of the Chaetomium thermophilum family GH6 cellobiohydrolase Cel6A (2012), Acta Crystallogr. Sect. D, 68, 875-882.
[Wu 2013a] Wu, I.; Heel, T.; Arnold, F.H. Role of cysteine residues in thermal inactivation of fungal Cel6A cellobiohydrolases (2013), Biochim. Biophys. Acta, 1834, 1539-1544.
[Fang 2013] Fang, H.; Xia, L. High activity cellulase production by recombinant Trichoderma reesei ZU-02 with the enhanced cellobiohydrolase production (2013), Biores. Technol., 144, 693-697.
[Wu 2013b] Wu, I.; Arnold, F.H. Engineered thermostable fungal Cel6A and Cel7A cellobiohydrolases hydrolyze cellulose efficiently at elevated temperatures (2013), Biotechnol. Bioeng., 110, 1874-1883.
[Sandgren 2013] Sandgren, M.; Wu, M.; Karkehabadi, S.; Mitchinson, C.; Kelemen, B.R.; Larenas, E.A.; Stahlberg, J.; Hansson, H. The structure of a bacterial cellobiohydrolase: the catalytic core of the Thermobifida fusca family GH6 cellobiohydrolase Cel6B (2013), J. Mol. Biol., 425, 622-635.
[Boonvitthya 2013] Boonvitthya, N.; Bozonnet, S.; Burapatana, V.; ODonohue, M.J.; Chulalaksananukul, W. Comparison of the heterologous expression of Trichoderma reesei endoglucanase II and cellobiohydrolase II in the yeasts Pichia pastoris and Yarrowia lipolytica (2013), Mol. Biotechnol., 54, 158-169.
[Wang 2013] Wang, H.C.; Chen, Y.C.; Huang, C.T.; Hseu, R.S. Cloning and characterization of a thermostable and pH-stable cellobiohydrolase from Neocallimastix patriciarum J11 (2013), Protein Expr. Purif., 90, 153-159.
[Saul 1990] Saul, D.J.; Williams, L.C.; Grayling, R.A.; Chamley, L.W.; Love, D.R.; Bergquist, P.L. celB, a gene coding for a bifunctional cellulase from the extreme thermophile "Caldocellum saccharolyticum" (1990), Appl. Environ. Microbiol., 56, 3117-3124.
[Fang 2015] Fang, H.; Xia, L. Heterologous expression and production of Trichoderma reesei cellobiohydrolase II in Pichia pastoris and the application in the enzymatic hydrolysis of corn stover and rice straw (2015), Biomass Bioenergy, 78, 99-109.
[Xu 2015] Xu, H.; Han, D.; Xu, Z. Expression of heterologous cellulases in Thermotoga sp. strain RQ2 (2015), Biomed Res. Int., 2015, 304523.
[Chen 2014] Chen, Y.C.; Chen, W.T.; Liu, J.C.; Tsai, L.C.; Cheng, H.L. A highly active beta-glucanase from a new strain of rumen fungus Orpinomyces sp. Y102 exhibits cellobiohydrolase and cellotriohydrolase activities (2014), Biores. Technol., 170, 513-521.
[Woon 2016a] Woon, J.; Mackeen, M.M.; Sudin, A.; Mahadi, N.; Illias, R.; Murad, A.; Bakar, F. Production of an oligosaccharide-specific cellobiohydrolase from the thermophilic fungus Thielavia terrestris (2016), Biotechnol. Lett., 38, 825-832.
[Zhang 2011] Zhang, T.; Datta, S.; Eichler, J.; Ivanova, N.; Axen, S.D.; Kerfeld, C.A.; Chen, F.; Kyrpides, N.; Hugenholtz, P.; Cheng,J.-F.; Sale, K.L.; Simmons, B.; Rubin, E. Identification of a haloalkaliphilic and thermostable cellulase with improved ionic liquid tolerance (2011), Green Chem., 13, 2083.
[Heinzelman 2009b] Heinzelman, P.; Snow, C.D.; Wu, I.; Nguyen, C.; Villalobos, A.; Govindarajan, S.; Minshull, J.; Arnold, F.H. A family of thermostable fungal cellulases created by structure-guided recombination (2009), Proc. Natl. Acad. Sci. USA, 106, 5610-5615.
[Ganju 1989] Ganju, R.K.; Murthy, S.K.; Vithayathil, P.J. Purification and characterization of two cellobiohydrolases from Chaetomium thermophile var. coprophile (1989), Biochim. Biophys. Acta, 993, 266-274 .
[de Cassia Pereira 2015] de Cassia Pereira, J.; Paganini Marques, N.; Rodrigues, A.; Brito de Oliveira, T.; Boscolo, M.; da Silva, R.; Gomes, E.; Bocchini Martins, D.A. Thermophilic fungi as new sources for production of cellulases and xylanases with potential use in sugarcane bagasse saccharification (2015), J. Appl. Microbiol., 118, 928-939 .
[Lee 2018] Lee, C.R.; Chi, W.J.; Lim, J.H.; Dhakshnamoorthy, V.; Hong, S.K. Expression and characterization of the processive exo-beta-1,4-cellobiohydrolase SCO6546 from Streptomyces coelicolor A(3) (2018), J. Basic Microbiol., 58, 310-321 .
[Hayashida 1988] Hayashida, S.; Mo, K.; Hosoda, A. Production and characteristics of avicel-digesting and non-avicel-digesting cellobiohydrolases from Aspergillus ficum (1988), Appl. Environ. Microbiol., 54, 1523-1529 .
[Tuohy 2002] Tuohy, M.G.; Walsh, D.J.; Murray, P.G.; Claeyssens, M.; Cuffe, M.M.; Savage, A.V.; Coughlan, M.P. Kinetic parameters and mode of action of the cellobiohydrolases produced by Talaromyces emersonii (2002), Biochim. Biophys. Acta, 1596, 366-380 .
[Guo 2013] Guo, J.; Catchmark, J.M. Binding specificity and thermodynamics of cellulose-binding modules from Trichoderma reesei Cel7A and Cel6A (2013), Biomacromolecules, 14, 1268-1277 .
[Mertz 2007] Mertz, B.; Hill, A.D.; Mulakala, C.; Reilly, P.J. Automated docking to explore subsite binding by glycoside hydrolase family 6 cellobiohydrolases and endoglucanases (2007), Biopolymers, 87, 249-260 .
[Gavlighi 2013] Gavlighi, H.A.; Meyer, A.S.; Mikkelsen, J.D. Enhanced enzymatic cellulose degradation by cellobiohydrolases via product removal (2013), Biotechnol. Lett., 35, 205-212 .
[Hall 2011] Hall, M.; Rubin, J.; Behrens, S.; Bommarius, A. The cellulose-binding domain of cellobiohydrolase Cel7A from Trichoderma reesei is also a thermostabilizing domain (2011), J. Biotechnol., 155, 370-376 .
[Christensen 2018] Christensen, S.J.; Kari, J.; Badino, S.F.; Borch, K.; Westh, P. Rate-limiting step and substrate accessibility of cellobiohydrolase Cel6A from Trichoderma reesei (2018), FEBS J., 285, 4482-4493 .
[Han 2018b] Han, C.; Li, W.; Hua, C.; Sun, F.; Bi, P.; Wang, Q. Enhancement of catalytic activity and thermostability of a thermostable cellobiohydrolase from Chaetomium thermophilum by site-directed mutagenesis (2018), Int. J. Biol. Macromol., 116, 691-697 .
[Nakabayashi 2019] Nakabayashi, M.; Kamachi, S.; Malle, D.; Yanamoto, T.; Kishishita, S.; Fujii, T.; Inoue, H.; Ishikawa, K. Construction of thermostable cellobiohydrolase I from the fungus Talaromyces cellulolyticus by protein engineering (2019), Protein Eng. Des. Sel., 32, 33-40 .
[Wahab 2019] Wahab, A.F.F.A.; Abdul Karim, N.A.; Ling, J.G.; Hasan, N.S.; Yong, H.Y.; Bharudin, I.; Kamaruddin, S.; Abu Bakar, F.D.; Murad, A.M.A. Functional characterisation of cellobiohydrolase I (Cbh1) from Trichoderma virens UKM1 expressed in Aspergillus niger (2019), Protein Expr. Purif., 154, 52-61 .
[Haq 2018] Haq, I.U.; Tahir, S.F.; Aftab, M.N.; Akram, F.; Asad-Ur-Rehman, F.; Nawaz, A.; Mukhtar, H. Purification and characterization of a thermostable cellobiohydrolase from Thermotoga petrophila (2018), Protein Pept. Lett., 25, 1003-1014 .
[Woon 2016b] Woon, J.; Mackeen, M.; Sudin, A.; Mahadi, N.; Illias, R.; Murad, A.; Bakar, F. Production of an oligosaccharide-specific cellobiohydrolase from the thermophilic fungus Thielavia terrestris (2016), Biotechnol. Lett., 38, 825-832 .
[Momeni 2015] Momeni, M.; Ubhayasekera, W.; Sandgren, M.; Stahlberg, J.; Hansson, H. Structural insights into the inhibition of cellobiohydrolase Cel7A by xylo-oligosaccharides (2015), FEBS J., 282, 2167-2177 .